HAP1A regulon
Candida glabrata CBS138, YEASTRACT+

Systematic name: CAGL0B03421g
Targets: 630 genes: 2 with DNA binding evidence, 630 with expression evidence, 2 with both
Sign: positive means that the factor raises the gene's expression

ChIP (direct evidence; PMID 39440948). Strain CBS138. Condition: SC medium. Genes bound (2):
ERG11, ERG3

ChIP (direct evidence; PMID 39440948). Strain CBS138. Condition: SC medium + fluconazole. Genes bound (2):
ERG11, ERG3

ChIP (direct evidence; PMID 39440948). Strain CBS138. Condition: YPD medium hypoxia. Genes bound (2):
ERG11, ERG3

RT-PCR - wt vs TF mutant (indirect evidence; PMID 39440948). Strain CBS138. Condition: SC medium + fluconazole. Genes positively regulated (2):
ERG11, ERG2

RT-PCR - wt vs TF mutant (indirect evidence; PMID 39440948). Strain CBS138. Condition: YPD medium hypoxia. Genes negatively regulated (3):
ERG11, ERG3, ERG5

RT-PCR - wt vs TF double mutant (indirect evidence; PMID 39440948). Strain CBS138. Condition: YPD medium hypoxia. Genes negatively regulated (4):
ERG11, ERG2, ERG3, ERG5

RNA-seq - wt vs TF mutant (indirect evidence; PMID 35050001). Strain KUE100. Condition: BM medium (control). Genes positively regulated (223):
ADI1, APE1, AQY1, ARO10, ARO8, ATP9, AUT4, CAGL0A00341g, CAGL0A00363g, CAGL0A01716g, CAGL0A02002g, CAGL0A02024g, CAGL0A02255g, CAGL0A02277g, CAGL0A02299g, HMX1, CAGL0A04675g, CAGL0A04829g, CAGL0B01078g, CAGL0B01595g, CAGL0B01875g, CAGL0B01925g, CAGL0B02860g, CAGL0B03201g, CAGL0B03465g,
CAGL0B03817g, CAGL0C00451g, CAGL0C01243g, CAGL0C01397g, CAGL0C01749g, CAGL0C01771g, CAGL0C01793g, CAGL0C03113g, CAGL0C04587g, CAGL0C04609g, CAGL0C04917g, CAGL0C05027g, CAGL0C05555g, CAGL0D00198g, CAGL0D00594g, CAGL0D00990g, CAGL0D03036g, CAGL0D03982g, CAGL0D04026g, CAGL0E02651g, CAGL0E05148g, CAGL0E06380g, CAGL0E06512g, CAGL0F00132g, CAGL0F01111g,
CAGL0F02255g, CAGL0F04521g, CAGL0F04697g, CAGL0F04719g, CAGL0F04851g, CAGL0F04895g, CAGL0F06061g, CAGL0F06875g, CAGL0F07777g, CAGL0F07953g, CAGL0F07975g, CAGL0F08261g, CAGL0F08745g, CAGL0G02563g, CAGL0G02849g, CAGL0G03047g, CAGL0G03531g, CAGL0G04829g, CAGL0G05049g, CAGL0G05357g, CAGL0G05566g, CAGL0G05632g, CAGL0G05830g, CAGL0G05962g, CAGL0G06094g,
CAGL0G06424g, CAGL0G07315g, CAGL0G09020g, CAGL0H00682g, CAGL0H00704g, CAGL0H00781g, CAGL0H01089g, CAGL0H02101g, CAGL0H02387g, CAGL0H02563g, CAGL0H02585g, CAGL0H02695g, CAGL0H02893g, CAGL0H03289g, CAGL0H03707g, CAGL0H04037g, CAGL0H08778g, CAGL0H10362g, CAGL0I01276g, CAGL0I01980g, CAGL0I02046g, CAGL0I04048g, CAGL0I04620g, CAGL0I06424g, FTR1,
CAGL0I07315g, RIB3, CAGL0I07865g, CAGL0I07887g, CAGL0I08305g, CAGL0I08987g, CAGL0I09482g, CAGL0I10791g, CAGL0I11011g, CAGL0J00187g, CAGL0J00561g, CAGL0J00803g, ADH2, CAGL0J02904g, CAGL0J04004g, CAGL0J04092g, CAGL0J05808g, MEP2, CAGL0J06270g, CAGL0J06402g, CAGL0J06820g, CAGL0J06908g, CAGL0J08613g, CAGL0J08976g, CAGL0J09262g,
CAGL0J09394g, CAGL0J10846g, CAGL0K00231g, CAGL0K00341g, CAGL0K01353g, CAGL0K01903g, CAGL0K02629g, CAGL0K03421g, CAGL0K03575g, CAGL0K04631g, CAGL0K04719g, CAGL0K05247g, CAGL0K05665g, CAGL0K05687g, CAGL0K05813g, CAGL0K06083g, CAGL0K07205g, CAGL0K07315g, CAGL0K07337g, CAGL0K07678g, CAGL0K08734g, CAGL0K09218g, CAGL0K10626g, PST2, CAGL0K12958g,
CAGL0L00649g, CAGL0L00803g, CAGL0L00957g, GAP1, MLS1, CAGL0L04268g, CAGL0L04598g, ATG1, CAGL0L06292g, CAGL0L06512g, CAGL0L06864g, CAGL0L09108g, CAGL0L09273g, CAGL0L10186g, CAGL0L10582g, CAGL0L11154g, CAGL0L11616g, CAGL0L13200g, CAGL0L13222g, CAGL0L13244g, CAGL0L13288g, CAGL0M01848g, CAGL0M02981g, CAGL0M03377g, CAGL0M04675g,
CAGL0M04763g, CAGL0M05665g, CAGL0M05995g, CAGL0M06347g, CAGL0M06853g, CAGL0M09020g, CAGL0M10235g, NTH1, CAGL0M10956g, CAGL0M11000g, CAGL0M11242g, CAGL0M13255g, CAGL0M13937g, CAGL0M14025g, CAGL0M14047g, DUR31, EPA11, EPA13, GCY1, GDB1, GDH2, GIT1, GLK1, GND1, GRE3,
HBN1, HIS1, HIS4, HSP31, LEU2, LYS12, MET1, MET28, NAS6, PET117, PGM1, PHM8, PWP6, RSB1, SCM4, STE3, STR3, SUE1, TAL1, TPS1, TPS2, UGP1, ZWF1

RNA-seq - wt vs TF mutant (indirect evidence; PMID 35050001). Strain KUE100. Condition: BM medium + 150mg/L fluconazole, 1h incubation. Genes negatively regulated (203):
APT1, CAGL0A00132g, CAGL0A00627g, CAGL0A00935g, CAGL0A02772g, CAGL0A03212g, CAGL0A03674g, CAGL0A03740g, CAGL0A04037g, CAGL0A04213g, CAGL0A04257g, CAGL0A04532r, CAGL0B00792g, CAGL0B01463g, CAGL0B04169g, CAGL0C00737g, CAGL0C00759g, CAGL0C01639g, CAGL0C03369g, CAGL0C04785g, CAGL0D00220g, CAGL0D00880g, CAGL0D02640g, CAGL0D02838g, CAGL0D03124g,
CAGL0D03410g, CAGL0D03454g, CAGL0D03740g, CAGL0D03960g, CAGL0D04180g, CAGL0D04796g, CAGL0D04884g, CAGL0D05588g, CAGL0D05874g, CAGL0E00979g, CAGL0E01155g, CAGL0E01925g, CAGL0E02343g, CAGL0E02673g, CAGL0E03069g, CAGL0E03245g, CAGL0E05456g, CAGL0E05478g, CAGL0E05676g, CAGL0F00561g, CAGL0F01023g, CAGL0F01177g, CAGL0F01925g, CAGL0F02541g, CAGL0F04983g,
CAGL0F05093g, CAGL0F05709g, CAGL0F06523g, CAGL0F06809g, CAGL0F08217g, CAGL0G00484g, CAGL0G01562g, CAGL0G01991g, CAGL0G02013g, CAGL0G02453g, CAGL0G02783g, CAGL0G04433g, CAGL0G05742g, CAGL0G06248g, CAGL0G07018g, CAGL0G07535g, CAGL0G08778g, CAGL0H01419g, CAGL0H01947g, CAGL0H02057g, CAGL0H02079g, CAGL0H02189g, CAGL0H02937g, CAGL0H03773g, CAGL0H09724g,
CAGL0H10384g, CAGL0I01826g, CAGL0I02354g, CAGL0I02376g, CAGL0I03344g, CAGL0I03366g, CAGL0I03608g, CAGL0I04290g, CAGL0I04752g, CAGL0I05588g, CAGL0I06006g, CAGL0I06490g, CAGL0I06644g, CAGL0I07667g, CAGL0I07931g, CAGL0I07975g, CAGL0I08547g, CAGL0I09240g, CAGL0I09350g, CAGL0I10560g, CAGL0I10670g, CAGL0J00473g, CAGL0J00869g, CAGL0J00891g, CAGL0J00957g,
CAGL0J01023g, CAGL0J01045g, CAGL0J01265g, CAGL0J01848g, CAGL0J02222g, CAGL0J03344g, CAGL0J03476g, CAGL0J05412g, CAGL0J07766g, CAN1, CAGL0J08184g, CAGL0J09460g, CAGL0J10010g, CAGL0J10252g, CAGL0J10890g, CAGL0J10912g, CAGL0J11088g, CAGL0J11154g, CAGL0J11242g, IPI3, CAGL0J11792g, CAGL0J11847r, CAGL0K01155g, CAGL0K01551g, CAGL0K01969g,
CAGL0K02090r, CAGL0K02211g, CAGL0K02233g, CAGL0K02387g, CAGL0K06215g, GAT1, CAGL0K09042g, CAGL0K09152g, CAGL0K09284g, CAGL0K09460g, CAGL0K09570g, CAGL0K09922g, CAGL0K10010g, CAGL0K10362g, CAGL0K11319g, CAGL0K12804g, CAGL0L00341g, CAGL0L03025g, CAGL0L03047g, CAGL0L03806g, CAGL0L03846g, CAGL0L03872g, CAGL0L03916g, CAGL0L04026g, CAGL0L04114g,
CAGL0L04950g, CAGL0L05170g, CAGL0L05500g, CAGL0L06314g, CAGL0L07678g, CAGL0L07832g, CAGL0L08756g, CAGL0L10516g, CAGL0L10846g, CAGL0L10890g, TPO4, CAGL0L11176g, CAGL0L11594g, CAGL0L12892g, CAGL0M01056g, IPI1, CAGL0M01430g, CAGL0M03487g, CAGL0M03751g, CAGL0M04587g, CAGL0M04719g, CAGL0M05599g, CAGL0M05775g, CAGL0M06941g, EFG1,
CAGL0M07678g, CAGL0M09845g, CAGL0M09977g, CAGL0M11110g, CAGL0M11638g, CAGL0M11660g, CAGL0M13519g, CAGL0M13915g, DUR3, EMG1, EPA1, EPA3, HMT1, HSP12, HXT3, MIG1, MT-I, MT-IIB, NOP8, PHO84, SCP120, SDA1, SIT1, SSR1, SUN4,
TNR2, TPO1_1, YOR1

RNA-seq - wt vs TF mutant (indirect evidence; PMID 35050001). Strain KUE100. Condition: BM medium (control). Genes negatively regulated (301):
BMT2, CAGL0A00935g, CAGL0A03212g, CAGL0A03608g, CAGL0A03652g, CAGL0A03674g, CAGL0A04213g, CAGL0A04257g, CAGL0A04631g, CAGL0B00374g, CAGL0B00484g, CAGL0B00616g, CAGL0B00792g, CAGL0B00880g, CAGL0B01463g, CAGL0B01485g, CAGL0B01771g, CAGL0B04169g, CAGL0B04433g, CAGL0C00737g, CAGL0C00759g, CAGL0C01287g, CAGL0C01419g, CAGL0C01639g, CAGL0C02673g,
CAGL0C03355g, CAGL0C03369g, CAGL0C04235g, CAGL0C04565g, CAGL0C04785g, CAGL0D00220g, CAGL0D00374g, CAGL0D00682g, CAGL0D00880g, CAGL0D02354g, CAGL0D02838g, CAGL0D03124g, CAGL0D03322g, CAGL0D03410g, CAGL0D03960g, CAGL0D04180g, CAGL0D04796g, CAGL0D04884g, CAGL0D05566g, CAGL0D05588g, CAGL0D05874g, CAGL0D06094g, CAGL0E01529g, CAGL0E01595g, CAGL0E01903g,
CAGL0E01925g, CAGL0E02321g, CAGL0E02343g, CAGL0E02585g, CAGL0E02673g, CAGL0E03069g, CAGL0E04554g, CAGL0E05434g, CAGL0E05456g, CAGL0E05478g, CAGL0E05522g, CAGL0E05676g, CAGL0E06292g, CAGL0E06600g, CAGL0F00473g, CAGL0F00561g, CAGL0F00715g, CAGL0F00913g, CAGL0F01023g, CAGL0F01177g, CAGL0F01551g, CAGL0F01925g, CAGL0F02541g, CAGL0F03003g, CAGL0F03289g,
CAGL0F03333g, CAGL0F04103g, CAGL0F04499g, CAGL0F04983g, CAGL0F05093g, CAGL0F05115g, CAGL0F05687g, CAGL0F05709g, CAGL0F06435g, CAGL0F06523g, CAGL0F06809g, CAGL0F06853g, CAGL0F07403g, CAGL0F07557g, CAGL0F07645g, CAGL0F08195g, CAGL0F08217g, CAGL0F08833g, CAGL0G00330g, CAGL0G00484g, CAGL0G00858g, CAGL0G01320g, CAGL0G01969g, CAGL0G01991g, CAGL0G02453g,
CAGL0G02629g, CAGL0G02761g, CAGL0G02783g, CAGL0G03003g, CAGL0G04433g, SET4, CAGL0G04763g, IPT1, CAGL0G06248g, CAGL0G07018g, CAGL0G07557g, CAGL0G07975g, CAGL0G08778g, CAGL0G08866g, CAGL0G08954g, CAGL0G10109g, CAGL0H00143g, CAGL0H01331g, CAGL0H01419g, CAGL0H01947g, CAGL0H02079g, CAGL0H02189g, CAGL0H02299g, CAGL0H02431g, CAGL0H02937g,
CAGL0H04235g, CAGL0H04829g, CAGL0H05115g, CAGL0H05247g, CAGL0H06963g, CAGL0H06985g, CAGL0H08349g, CAGL0H08393g, CAGL0H10384g, CAGL0I00286g, CAGL0I01606g, CAGL0I02310g, CAGL0I02354g, CAGL0I02376g, CAGL0I02398g, CAGL0I03344g, CAGL0I03586g, CAGL0I03608g, CAGL0I03630g, CAGL0I03872g, CAGL0I04290g, CAGL0I05654g, CAGL0I06006g, CAGL0I06226g, CAGL0I06490g,
CAGL0I06644g, CAGL0I07711g, CAGL0I07931g, CAGL0I07975g, CAGL0I07997g, CAGL0I09152g, CAGL0I09196g, CAGL0I09350g, CAGL0I09438g, CAGL0I09768g, CAGL0I10560g, CAGL0I10670g, CAGL0J00473g, CAGL0J00891g, CAGL0J00913g, CAGL0J00957g, CAGL0J01023g, CAGL0J01045g, CAGL0J01265g, CAGL0J02376g, CAGL0J03014g, CAGL0J03344g, CAGL0J03476g, CAGL0J03916g, ZAP1,
CAGL0J05698g, CAGL0J05896g, CAN1, CAGL0J08184g, CAGL0J08910g, CAGL0J09460g, CAGL0J10252g, CAGL0J10890g, CAGL0J10912g, CAGL0J11066g, CAGL0J11088g, CAGL0J11242g, IPI3, CAGL0J11352g, CAGL0J11792g, CAGL0K00473g, CAGL0K01155g, CAGL0K01573g, CAGL0K02211g, CAGL0K02233g, CAGL0K02387g, CAGL0K03795g, CAGL0K03861g, CAGL0K05555g, CAGL0K06215g,
CAGL0K06523g, CAGL0K06809g, CAGL0K07007g, GAT1, CAGL0K07700g, CAGL0K07898g, CAGL0K09042g, CAGL0K09152g, CAGL0K09284g, CAGL0K09416g, CAGL0K09922g, CAGL0K10010g, CAGL0K11319g, CAGL0K12804g, CAGL0L00341g, BCR1, CAGL0L02563g, CAGL0L02585g, CAGL0L02739g, CAGL0L02871g, CAGL0L03025g, CAGL0L03047g, CAGL0L03916g, CAGL0L04114g, CAGL0L04928g,
CAGL0L04950g, CAGL0L05016g, CAGL0L05170g, CAGL0L05500g, CAGL0L06468g, CAGL0L07458g, CAGL0L07678g, CAGL0L07832g, CAGL0L08206g, CAGL0L10120g, CAGL0L10890g, TPO4, CAGL0L10934g, CAGL0L11176g, CAGL0L11198g, CAGL0L11594g, CAGL0L11638g, CAGL0L11836g, CAGL0L12408g, DIG1, CAGL0L12892g, CAGL0L13156g, CAGL0M01056g, IPI1, CAGL0M01430g,
SAC7, TEC1, CAGL0M02101g, CAGL0M02409g, CAGL0M02805g, TRL1, CAGL0M03487g, CAGL0M03663g, CAGL0M03751g, CAGL0M03905g, CAGL0M04477g, CAGL0M04719g, CAGL0M05159g, CAGL0M05885g, CAGL0M05907g, CAGL0M06149g, CAGL0M06457g, CAGL0M06809g, CAGL0M06919g, CAGL0M06941g, CAGL0M07227g, EFG1, CAGL0M07678g, CAGL0M11110g, CAGL0M11638g,
CAGL0M11660g, CAGL0M11814g, CAGL0M11990g, CAGL0M12001g, CAGL0M12749g, CAGL0M13915g, CDR1, EPA1, EPA23, EPA3, GLM5, GLM6, HXT1, HXT3, KNH1, MIG1, NOP8, PHO87, QDR2, RTA1, SCP120, SDA1, SIT1, SUN4, SUV3,
YOR1

RNA-seq - wt vs TF mutant (indirect evidence; PMID 35050001). Strain KUE100. Condition: BM medium + 150mg/L fluconazole, 1h incubation. Genes positively regulated (134):
CAGL0A02002g, CAGL0A04675g, CAGL0B00748g, CAGL0B01078g, CAGL0B01595g, CAGL0B01875g, CAGL0B01925g, CAGL0B03465g, CAGL0C01243g, CAGL0C01397g, CAGL0C03113g, CAGL0C04587g, CAGL0C05027g, CAGL0C05555g, CAGL0C05577g, CAGL0D00594g, CAGL0D00990g, CAGL0D01474g, CAGL0D04026g, CAGL0E02651g, CAGL0E05148g, CAGL0E06380g, CAGL0E06512g, CAGL0F01111g, CAGL0F02167g,
CAGL0F04521g, CAGL0F04697g, CAGL0F04719g, CAGL0F04895g, CAGL0F07117g, CAGL0F07975g, CAGL0G02849g, CAGL0G04829g, CAGL0G05357g, CAGL0G05720g, CAGL0G05830g, CAGL0G09020g, CAGL0G09779g, CAGL0G09999g, CAGL0G10197g, CAGL0H00418g, CAGL0H00759g, CAGL0H02101g, CAGL0H02387g, CAGL0H02563g, CAGL0H02585g, CAGL0H02695g, CAGL0H02893g, CAGL0H03289g, CAGL0H03707g,
CAGL0H04037g, CAGL0H10120g, CAGL0I00550g, CAGL0I01276g, CAGL0I01980g, CAGL0I05522g, CAGL0I07887g, CAGL0I08305g, CAGL0I10224g, CAGL0I11011g, CAGL0J00803g, CAGL0J04092g, CAGL0J06270g, CAGL0J06820g, CAGL0J06908g, CAGL0J08118g, CAGL0J09262g, CAGL0J10846g, CAGL0K00231g, CAGL0K00891g, CAGL0K01771g, CAGL0K03421g, CAGL0K03575g, CAGL0K04708g, CAGL0K04719g,
CAGL0K05247g, CAGL0K05687g, CAGL0K06083g, CAGL0K07337g, CAGL0K07678g, CAGL0K09218g, CAGL0K10626g, CAGL0K10824g, CAGL0K10879g, CAGL0K12760g, CAGL0K12958g, CAGL0L00205g, CAGL0L00473g, CAGL0L00803g, CAGL0L00957g, CAGL0L04598g, ATG1, CAGL0L06864g, CAGL0L08140g, CAGL0L08338g, CAGL0L10582g, CAGL0L11154g, CAGL0L13134g, CAGL0L13244g, CAGL0L13288g,
CAGL0M00616g, CAGL0M01848g, CAGL0M02981g, CAGL0M03377g, CAGL0M04763g, CAGL0M06347g, NTH1, CAGL0M11000g, CAGL0M12969g, CAGL0M13783g, CAGL0M14025g, CAGL0M14047g, DLD1, EPA11, EPA13, FRDS1, GCY1, GDH2, GRE3, HBN1, HSP31, HSP78, LIG4, MET28, MYO3,
PHM8, PWP6, RSB1, SSA3, STE3, STR3, SUE1, UGP1, YPS8
